Pathway figure: Models for CAN function in larval development
Paper: The Enigmatic Canal-Associated Neurons Regulate Caenorhabditis elegans Larval Development Through a cAMP Signaling Pathway. Jason Chien, et al. Genetics. 2019 Dec;213(4):1465-1478. PMC6893374, F6

Caption: Models for CAN function in larval development. (A) In this model, cAMP promotes the release of a CAN signal (black squares) that acts through a GPCR/Adenylyl Cyclase (AC)/PKA/KIN-29 pathway in the target cells. An uncharacterized pathway (thick black arrows) mediates the release of the signal by cAMP. (B) In this model, cAMP synthesized in the CANs enters the target cells through gap junctions to regulate PKA and KIN-29.
